# teichoic acid transport system permease protein
KEGG ortholog K09692
Symbol: tagG

## Pathways
  ABC transporters (map02010)

## Functional classification
  KEGG Orthology (KO) > Brite Hierarchies > Protein families: signaling and cellular processes > Transporters
  Transporters > ABC transporters, prokaryotic type > ABC-2 type and other transporters > Teichoic acid transporter

## Genes in model organisms
  Bacillus subtilis subsp. subtilis 168: tagG

## Cross-references
  COG: COG1682
  TC: 3.A.1.104

## References
  Paulsen IT et al. Computer-based analyses of the protein constituents of transport systems catalysing export of complex carbohydrates in bacteria. Microbiology 143 ( Pt 8):2685-99 (1997) PMID:9274022
  Saier MH Jr et al. Evolutionary origins of multidrug and drug-specific efflux pumps in bacteria. FASEB J 12:265-74 (1998) PMID:9506471
  Lazarevic V and Karamata D. The tagGH operon of Bacillus subtilis 168 encodes a two-component ABC transporter involved in the metabolism of two wall teichoic acids. Mol Microbiol 16:345-55 (1995) PMID:7565096
